3-aminopropanaldehyde (cpd17049) in ModelSEED biochemistry

formula C3H7NO, charge 0

Formed in:
- H2O + O2 + 1,3-Propanediamine <=> NH3 + H2O2 + H+ + 3-aminopropanaldehyde (rxn13786)
Consumed in:
- H2O + NAD + 3-aminopropanaldehyde <=> NADH + H+ + beta-Alanine (rxn13795)